Thomas2014 - The effect of aspirin resistance on platelet metabolism (constraint-based modelling) (BioModels MODEL1401290000): Propanoate Metabolism
Organism: an unnamed organism
2 reactions and 2 genes.

1. Acetoacetyl-CoA:acetate CoA-transferase, EC 6.2.1.16
   Coenzyme A cytosol + Acetoacetate cytosol + ATP cytosol <-> Diphosphate cytosol + AMP cytosol + Acetoacetyl-CoA cytosol  (cytosol)
   Genes: 65985

2. methylmalonate-semialdehyde dehydrogenase (malonic semialdehyde), mitochondrial, EC 1.2.1, 1.2.1.18, 1.2.1.27
   Nicotinamide adenine dinucleotide mitochondria + Malonate semialdehyde mitochondria + Coenzyme A mitochondria -> Nicotinamide adenine dinucleotide - reduced mitochondria + Acetyl-CoA mitochondria + CO2 mitochondria  (mitochondrion)
   Genes: 4329